Pathway: L-tryptophan degradation via pyruvate pathway
Organism: Shewanella sediminis (strain HAW-EB3)

Class: Amino-acid degradation

Sub-pathway: indole and pyruvate from L-tryptophan
Step 1 of 1: Tryptophanase, gene tnaA (Ssed_3916), UniProt A8G097, EC 4.1.99.1
  L-tryptophan + H2O = indole + pyruvate + NH4(+) [RHEA:19553]
  Cofactors: pyridoxal 5'-phosphate
  Evidence for the pathway: by sequence model
